Enzyme: arginase
EC 3.5.3.1
Class: Hydrolases > Acting on carbon-nitrogen bonds, other than peptide bonds > In linear amidines
Systematic name: L-arginine amidinohydrolase
Also called: arginine amidinase; canavanase; L-arginase; arginine transamidinase

[Reaction]
* L-arginine + H2O = L-ornithine + urea

[Reactions in KEGG]
* L-Arginine + H2O <=> L-Ornithine + Urea (R00551)

[Substrates]
* L-arginine; H2O

[Products]
* L-ornithine; urea

[Pathways]
* Arginine biosynthesis (map00220)
* Arginine and proline metabolism (map00330)
* Metabolic pathways (map01100)
* Biosynthesis of secondary metabolites (map01110)

[Comment]
* Also hydrolyses alpha-N-substituted L-arginines and canavanine.

[Orthologs]
* arginase (rocF, arg, K01476): human ARG1, ARG2; budding yeast CAR1; Arabidopsis ARGAH2, ARGAH1

[History]
* EC 3.5.3.1 created 1961

[References]
* BACH SJ and KILLIP JD. Studies on the purification and the kinetic properties of arginase from beef, sheep and horse liver. Biochim Biophys Acta 47:336-43 (1961) PMID:13685626
* CABELLO J et al. Kinetic properties of erythrocyte- and liver arginase. Biochim Biophys Acta 48:148-52 (1961) PMID:13689647
* Dumitru IF. Study of L-arginine amidinohydrolase from vegetable origin. Purification, crystallization and molecular weight. Acta Vitaminol Enzymol 27:207-10 (1973) PMID:4801830
* Greenberg DM. Arginase. In: Boyer PD, Lardy H, Myrback K (eds). The Enzymes. 2nd ed. Vol. 4. New York: Academic Press; 1960. p. 257-267.
* GREENBERG DM et al. Liver arginase.  III.  Properties of highly purified arginase. Arch Biochem Biophys 62:446-53 (1956) PMID:13328133
